TRNA-queuosine biosynthesis in Yersinia pestis

Class: tRNA modification

Member: S-adenosylmethionine:tRNA ribosyltransferase-isomerase, gene queA (YPO3192), UniProt Q8ZC32, EC 2.4.99.17
  7-aminomethyl-7-carbaguanosine(34) in tRNA + S-adenosyl-L-methionine = epoxyqueuosine(34) in tRNA + adenine + L-methionine + 2 H(+) [RHEA:32155]
  Location: Cytoplasm
  Evidence for the pathway: by sequence model
Member: NADPH-dependent 7-cyano-7-deazaguanine reductase, gene queF (YPO1034), UniProt Q8ZH75, EC 1.7.1.13
  7-aminomethyl-7-carbaguanine + 2 NADP(+) = 7-cyano-7-carbaguanine + 2 NADPH + 3 H(+) [RHEA:13409]
  Location: Cytoplasm
  Evidence for the pathway: by sequence model
Member: Epoxyqueuosine reductase, gene queG (YPO0367), UniProt Q7CKM4, EC 1.17.99.6
  epoxyqueuosine(34) in tRNA + AH2 = queuosine(34) in tRNA + A + H2O [RHEA:32159]
  Cofactors: cob(II)alamin, [4Fe-4S] cluster
  Location: Cytoplasm
  Evidence for the pathway: by sequence model
Member: Queuine tRNA-ribosyltransferase, gene tgt (YPO3191), UniProt Q8ZC33, EC 2.4.2.29
  7-aminomethyl-7-carbaguanine + guanosine(34) in tRNA = 7-aminomethyl-7-carbaguanosine(34) in tRNA + guanine [RHEA:24104]
  Cofactors: Zn(2+)
  Function: Catalyzes the base-exchange of a guanine (G) residue with the queuine precursor 7-aminomethyl-7-deazaguanine (PreQ1) at position 34 (anticodon wobble position) in tRNAs with GU(N) anticodons (tRNA-Asp, -Asn, -His and -Tyr). Catalysis occurs through a double-displacement mechanism. The nucleophile active site attacks the C1' of nucleotide 34 to detach the guanine base from the RNA, forming a covalent enzyme-RNA intermediate. The proton acceptor active site deprotonates the incoming PreQ1, allowing a nucleophilic attack on the C1' of the ribose to form the product. After dissociation, two additional enzymatic reactions on the tRNA convert PreQ1 to queuine (Q), resulting in the hypermodified nucleoside queuosine (7-(((4,5-cis-dihydroxy-2-cyclopenten-1-yl)amino)methyl)-7-deazaguanosine).
  Evidence for the pathway: by sequence model
